Relations of Homo sapiens OR10K1 in Comparative Toxicogenomics Database, through Pathway Commons
Pathway Commons computed the links between genes from records about chemicals. Many just mean that two genes share a chemical or a treatment in the cited papers.

OR10K1 is affected by CGP 52608 [PMID 28238834]; Resveratrol [PMID 23557933]; benzo[a]pyrene [PMID 22316170, 27901495]; bisphenol A [PMID 29275510, 31601247]; crocidolite asbestos [PMID 17331233]; fulvestrant [PMID 31601247].
OR10K1 is in a complex with RORA.